References for The TMEM60/185A/203 or PF14967 (TMEM60/185A/203) Family (TC 8.A.76)

Shambharkar, P.B., M. Bittinger, B. Latario, Z. Xiong, S. Bandyopadhyay, V. Davis, V. Lin, Y. Yang, R. Valdez, and M.A. Labow. (2015). TMEM203 Is a Novel Regulator of Intracellular Calcium Homeostasis and Is Required for Spermatogenesis. PLoS One 10: e0127480.
Wu, J., X. Tang, X. Yu, X. Zhang, W. Yang, A. Seth, and Q. Yang. (2022). TMEM60 Promotes the Proliferation and Migration and Inhibits the Apoptosis of Glioma through Modulating AKT Signaling. J Oncol 2022: 9913700.